Enzyme: L-sorbose 1-dehydrogenase
EC 1.1.99.32
Class: Oxidoreductases > Acting on the CH-OH group of donors > With unknown physiological acceptors
Systematic name: L-sorbose:acceptor 1-oxidoreductase
Also called: SDH (ambiguous)

## Reaction
L-sorbose + acceptor = 1-dehydro-L-sorbose + reduced acceptor

## Reactions in KEGG
L-Sorbose + Acceptor <=> L-Sorbosone + Reduced acceptor (R09551)

## Substrates
L-sorbose; acceptor

## Products
1-dehydro-L-sorbose; reduced acceptor

## Comment
The product, L-sorbosone, is an intermediate in bacterial 2-keto-L-gulonic-acid formation. The activity of this membrane-bound enzyme is stimulated by Fe(III) or Co2+ but is inhibited by Cu2+. The enzyme is highly specific for L-sorbose as other sugars, such as glucose, mannitol and sorbitol, are not substrates. Phenazine methosulfate and DCIP can act as artificial acceptors.

## Orthologs
L-sorbose 1-dehydrogenase (sdh, K29069)

## History
EC 1.1.99.32 created 2008

## References
Sugisawa T et al. Isolation and characterization of membrane-bound L-sorbose dehydrogenase from Gluconobacter melanogenus UV10. Agric Biol Chem 55:363-370 (1991)
